INPPL1 (Homo sapiens): relations recorded in Recon X
Pathway Commons derived these pairs by rule from the database's reactions. Any PMIDs belong to those reactions, and may not test the pair.

INPPL1 catalyses a step that follows the step catalysed by HCST [PMID 2174051, 7624799, 7713498, 8246984, 9113989, 10358929 and 2 more]; ITPKA [PMID 1654894, 1718960, 2906139, 7721860, 7761412, 8006039 and 17 more]; ITPKC [PMID 1654894, 1718960, 2906139, 7721860, 7761412, 8006039 and 16 more]; PIK3CA [PMID 1374684, 1381348, 1652056, 2174051, 2466336, 2833705 and 171 more]; PIK3CB [PMID 1374684, 1381348, 1652056, 2174051, 2466336, 2833705 and 171 more]; PIK3CD [PMID 1372019, 1374684, 1381348, 2174051, 2466336, 2833705 and 136 more]; PIK3CG [PMID 1374684, 1381348, 1652056, 2174051, 2466336, 2833705 and 169 more]; PIK3R1 [PMID 1372019, 1374684, 1381348, 1652056, 2174051, 2466336 and 176 more]; PIK3R2 [PMID 1374684, 1381348, 2174051, 2466336, 2833705, 7543144 and 131 more]; PIK3R3 [PMID 1374684, 1381348, 2174051, 2466336, 2833705, 7543144 and 133 more]; PIK3R5 [PMID 1374684, 1381348, 2174051, 2466336, 2833705, 7543144 and 131 more]; PLCB3 [PMID 1644792, 2167438, 2906139, 7607669, 7612006, 7633416 and 27 more]; PLCB4 [PMID 1644792, 2167438, 2906139, 7607669, 7612006, 7633416 and 27 more]; PLCD1 [PMID 1644792, 2167438, 2906139, 7607669, 7612006, 7633416 and 28 more]; PLCD3 [PMID 1644792, 2167438, 2906139, 7607669, 7612006, 7633416 and 27 more]; PLCD4 [PMID 1644792, 2167438, 2906139, 7607669, 7612006, 7633416 and 27 more]; PLCE1 [PMID 1644792, 2167438, 2906139, 7607669, 7612006, 7633416 and 27 more]; PLCG1 [PMID 1644792, 2167438, 2906139, 7607669, 7612006, 7633416 and 27 more]; PLCG2 [PMID 1374684, 1381348, 1644792, 2167438, 2466336, 2833705 and 158 more]; PLCH1 [PMID 1644792, 2167438, 2906139, 7607669, 7612006, 7633416 and 27 more]; PLCH2 [PMID 1644792, 2167438, 2906139, 7607669, 7612006, 7633416 and 27 more]; PLCL1 [PMID 1644792, 2167438, 2906139, 7607669, 7612006, 7633416 and 27 more]; PLCXD2 [PMID 1644792, 2167438, 2906139, 7607669, 7612006, 7633416 and 27 more]; PLCZ1 [PMID 1644792, 2167438, 2906139, 7607669, 7612006, 7633416 and 27 more].
INPPL1 catalyses a step that precedes the step catalysed by INPP1 [PMID 1718960, 2906139, 7721860, 7761412, 8006039, 8013665 and 14 more].
INPPL1 controls consumption of 1-phosphatidyl-1D-myo-inositol 3,4,5-trisphosphate(7-) [PMID 8723348, 8769125, 9660833, 10194451, 10358929, 10593988 and 6 more]; 1D-myo-inositol 1,3,4,5-tetrakisphosphate(8-) [PMID 1718960, 2906139, 7721860, 7761412, 8006039, 8013665 and 13 more]; 1D-myo-inositol 1,4,5-trisphosphate(6-) [PMID 2906139, 7721860, 8006039, 8013665, 8530088, 8769125 and 5 more].
INPPL1 controls production of 1-phosphatidyl-1D-myo-inositol 3,4-bisphosphate(5-) [PMID 10358929]; 1D-myo-inositol 1,3,4-trisphosphate(6-) [PMID 1718960, 2906139, 7721860, 7761412, 8006039, 8013665 and 13 more]; 1D-myo-inositol 1,4-bisphosphate(4-) [PMID 2906139, 7721860, 8006039, 8013665, 8530088, 8769125 and 5 more].